Tricyclene
KEGG compound C20241

[Properties]
  Formula: C10H16
  Exact mass: 136.1252
  Mol weight: 136.23

[Reactions]
  Geranyl diphosphate <=> Tricyclene + Diphosphate (R09961, EC 4.2.3.105)

[Classification]
  Lipids > PR  Prenol lipids > PR01 Isoprenoids > PR0102 C10 isoprenoids (monoterpenes) > PR010213 Tricyclic monoterpenoids

[Cross-references]
  CAS: 508-32-7
  PubChem: 163311984
  LIPIDMAPS: LMPR0102130001
  KNApSAcK: C00011067
